Pathway figure: BMP-SMAD pathway and hepcidin regulation in different iron states
Paper: Bone morphogenic proteins in iron homeostasis. Xia Xiao, et al. Bone. ;138:115495-115495. PMC7453787, F2
Text mining of the figure suggests these Homo sapiens genes: HFE, TFR2, FURIN, HJV, BMPR2, ACVR2A, TMPRSS6, BMP6, BMP2, HAMP

Caption: (A) Two types of iron signals, tissue iron and circulating iron, can be sensed via distinct mechanisms to activate the bone morphogenic protein (BMP)-SMAD pathway and increase hepcidin production. Increases in tissue iron (via uptake of transferrin-bound iron [2Fe-Tf] and nontransferrin bound iron [NTBI]) are sensed by liver sinusoidal endothelial cells (LSEC), at least in part through increased mitochondrial reactive oxygen species (ROS), which activates nuclear factor erythroid–related factor 2 (NRF2) to upregulate Bmp6 transcription. Bmp2 expression is also induced by tissue iron loading, albeit to a lesser extent, although the mechanism is unknown. Secreted BMP6 and BMP2 act together, most likely as a heterodimer (BMP2/6), to bind to BMP receptor complexes on the hepatocyte membrane containing 2 type I receptors (ALK3 homodimers or ALK2/3 heterodimers), 2 type II receptors (ACVR2A and/or BMPR2), and co-receptor hemojuvelin (HJV). Neogenin (NEO) interacts with BMP/HJV receptor complex to facilitate complex formation and localization. The activated BMP/HJV receptor complex phosphorylates SMAD1, SMAD5, and SMAD8 proteins (SMAD1/5/8), which bind to SMAD4 and translocate to the nucleus to bind BMP response elements (BRE) in hepcidin (HAMP) promoter, thereby inducing transcription. Circulating 2Fe-Tf binds to transferrin receptor 2 (TFR2) and transferrin receptor 1 (TFR1) on hepatocytes, thereby stabilizing TFR2, displacing HFE from TFR1, and favoring an interaction between HFE and TFR2, which enhance SMAD1/5/8 signaling and hepcidin production, possibly via a physical interaction with the HJV/BMP receptor complex. Inhibitory SMAD7 and SMAD6 are induced by iron-mediated BMP signaling as a negative feedback inhibitor to prevent excessive increases of SMAD1/5/8 signaling and hepcidin. (B) In iron deficiency, BMP2/6 ligand production is reduced, HFE is sequestered by TFR1, TFR2 is degraded, and TMPRSS6 and furin cleave HJV from the membrane surface, thereby suppressing BMP-SMAD signaling and hepcidin production. Furin-cleaved soluble HJV (sHJV) may also inhibit this pathway by sequestering BMP ligands from activating the BMP receptor complex. FK506-Binding Protein 1A (FKBP12) interacting with ALK2 also plays an inhibitory role in BMP-SMAD signaling and hepcidin regulation.
